# References for The Sulfate Transporter (CysZ) Family (TC 2.A.121)

Aguilar-Barajas, E., C. Díaz-Pérez, M.I. Ramírez-Díaz, H. Riveros-Rosas, and C. Cervantes. (2011). Bacterial transport of sulfate, molybdate, and related oxyanions. Biometals 24: 687-707.
Assur Sanghai, Z., Q. Liu, O.B. Clarke, M. Belcher-Dufrisne, P. Wiriyasermkul, M.H. Giese, E. Leal-Pinto, B. Kloss, S. Tabuso, J. Love, M. Punta, S. Banerjee, K.R. Rajashankar, B. Rost, D. Logothetis, M. Quick, W.A. Hendrickson, and F. Mancia. (2018). Structure-based analysis of CysZ-mediated cellular uptake of sulfate. Elife 7:.
Bahk, Y.Y., J. Lee, I.H. Cho, and H.W. Lee. (2010). An analysis of an interactome for apoptosis factor, Ei24/PIG8, using the inducible expression system and shotgun proteomics. J Proteome Res 9: 5270-5283.
Britton, P., A. Boronat, D.A. Hartley, M.C. Jones-Mortimer, H.L. Kornberg, and F. Parra. (1983). Phosphotransferase-mediated regulation of carbohydrate utilization in Escherichia coli K12: location of the gsr (tgs) and iex (crr) genes by specialized transduction. J Gen Microbiol 129: 349-356.
Byrne, C.R., R.S. Monroe, K.A. Ward, and N.M. Kredich. (1988). DNA sequences of the cysK regions of Salmonella typhimurium and Escherichia coli and linkage of the cysK regions to ptsH. J. Bacteriol. 170: 3150-3157.
Marietou, A., H. Røy, B.B. Jørgensen, and K.U. Kjeldsen. (2018). Sulfate Transporters in Dissimilatory Sulfate Reducing Microorganisms: A Comparative Genomics Analysis. Front Microbiol 9: 309.
Mork, C.N., D.V. Faller, and R.A. Spanjaard. (2007). Loss of putative tumor suppressor EI24/PIG8 confers resistance to etoposide. FEBS Lett. 581: 5440-5444.
Parra, F., P. Britton, C. Castle, M.C. Jones-Mortimer, and H.L. Kornberg. (1983). Two separate genes involved in sulphate transport in Escherichia coli K12. J Gen Microbiol 129: 357-358.
Rückert, C., D.J. Koch, D.A. Rey, A. Albersmeier, S. Mormann, A. Pühler, and J. Kalinowski. (2005). Functional genomics and expression analysis of the Corynebacterium glutamicum fpr2-cysIXHDNYZ gene cluster involved in assimilatory sulphate reduction. BMC Genomics 6: 121.
Rømer, M.U., L. Larsen, H. Offenberg, N. Brünner, and U.A. Lademann. (2008). Plasminogen activator inhibitor 1 protects fibrosarcoma cells from etoposide-induced apoptosis through activation of the PI3K/Akt cell survival pathway. Neoplasia 10: 1083-1091.
Zhang, L., W. Jiang, J. Nan, J. Almqvist, and Y. Huang. (2014). The Escherichia coli CysZ is a pH dependent sulfate transporter that can be inhibited by sulfite. Biochim. Biophys. Acta. 1838: 1809-1816.